Core mechanism of necroptosis and related kinases affect the signaling pathway
Targeting kinases that regulate programmed cell death: a new therapeutic strategy for breast cancer. Yun Hong, et al. J Transl Med. 2025;23(NA). PMC11995514, F5

The core mechanism of necroptosis and related kinases affect the signaling pathway. In necroptosis, the binding of TNFα to its receptor leads to the recruitment of multiple proteins via the intracellular tail of TNFR1, forming complex I. The IAP-mediated Lys63-linked polyubiquitination of RIP1 (Lys63-Ub) is crucial for survival pathways. When CASP8 is inhibited, MLKL, RIPK1, and RIPK3 are recruited to form necrosomes through phosphorylation. The phosphorylation-mediated activation of MLKL, followed by MLKL-induced membrane pore formation, culminates in necroptosis. Further investigation is needed to elucidate the mechanisms and functions of RIPK3, MAPK, and JAK/STAT signaling pathways in the context of breast cancer treatment. (Red: Tyrosine kinase; Yellow: Serine-threonine kinases; Blue: Lipid kinase.)

Text mining of the figure suggests these Homo sapiens genes: IFNR, FADD, TRADD, TRAF2, RIPK1, ZBP1, RIPK3, MLKL
